Conversion of S-(2-succino)cysteine to cysteine

Organism: Bacillus subtilis 168
Source: SubtiWiki functional category

Genes and their functions:
- snaB (BSU_39510): utilization and detoxification of S-(2-succino)cysteine
   product: S-(2-succino)-L-cysteine N-acetyltransferase
   reaction: acetylation of S-(2-succino)-L-cysteine [PMID 29626092]
- sndB (BSU_39470): utilization and detoxification of S-(2-succino)cysteine
   product: N-acetylcysteine deacetylase
   reaction: N-acetylcysteine + oxaloacetate => cysteine + acetate [PMID 41260340, 29626092]
   cofactors: Co2+ [PMID 41260340], Mn2+ [PMID 41260340]
   kinetics: KM for N-acetylcysteine: 494 ± 67.4 µM [PMID 41260340]; VMax: 112 ± 6.7 µmol min-1 mg-1 [PMID 41260340]
- yxeK: utilization and detoxification of S-(2-succino)cysteine
- yxeM (BSU_39500): uptake and utilization of S-(2-succino)cysteine
   product: putative S-(2-succino)cysteine ABC transporter (binding protein)
   localization: associated to the membrane (via yxeN) [PMID 10092453]
- yxeN (BSU_39490): uptake and utilization of S-(2-succino)cysteine
   product: putative S-(2-succino)cysteine ABC transporter (permease)
   localization: cell membrane (according to UniProt)
- yxeO (BSU_39480): uptake and utilization of S-(2-succino)cysteine
   product: putative S-(2-succino)cysteine ABC transporter (ATP-binding protein)
   localization: cell membrane (according to UniProt)

Parent categories: Metabolism > Additional metabolic pathways > Sulfur metabolism
